MIR639 (Homo sapiens): relations recorded in Comparative Toxicogenomics Database

MIR639 is affected by Resveratrol [PMID 20637737]; birabresib [PMID 30076183].